Pathway: phospholipid metabolism
Organism: Bartonella tribocorum (strain DSM 28219 / CCUG 45778 / CIP 105476 / IBS 506)

Class: Lipid metabolism

Member: Phosphate acyltransferase, gene plsX (BT_1310), UniProt A9IVB5, EC 2.3.1.274
  a fatty acyl-[ACP] + phosphate = an acyl phosphate + holo-[ACP] [RHEA:42292]
  Location: Cytoplasm
  Function: Catalyzes the reversible formation of acyl-phosphate (acyl-PO(4)) from acyl-[acyl-carrier-protein] (acyl-ACP). This enzyme utilizes acyl-ACP as fatty acyl donor, but not acyl-CoA.
  Evidence for the pathway: by sequence model
Member: Glycerol-3-phosphate acyltransferase, gene plsY (BT_1137), UniProt A9IU40, EC 2.3.1.275
  an acyl phosphate + sn-glycerol 3-phosphate = a 1-acyl-sn-glycero-3-phosphate + phosphate [RHEA:34075]
  Location: Cell inner membrane; Multi-pass membrane protein
  Function: Catalyzes the transfer of an acyl group from acyl-phosphate (acyl-PO(4)) to glycerol-3-phosphate (G3P) to form lysophosphatidic acid (LPA). This enzyme utilizes acyl-phosphate as fatty acyl donor, but not acyl-CoA or acyl-ACP.
  Evidence for the pathway: by sequence model
